ZDB-PUB-191031-4 cox17 Drer & Cu+
GO-CAM causal activity model. Organism: Danio rerio.

Activities:
1. activity of cox17 [mutant phenotype: PMID 31662245]
   is causally upstream of or within cellular response to copper ion [mutant phenotype: PMID 31662245]

Gene products: cox17